Nopaline
KEGG compound C01682
Also called: D-Nopaline; N2-(D-1,3-Dicarboxypropyl)-L-arginine; N-[(1S)-4-Carbamimidamido-1-carboxybutyl]-D-glutamic acid

Properties
* Formula: C11H20N4O6
* Exact mass: 304.1383
* Mol weight: 304.30

Reactions
* Nopaline + NADP+ + H2O <=> L-Arginine + 2-Oxoglutarate + NADPH + H+ (R00563, EC 1.5.1.19)
* Nopaline + H2O + Acceptor <=> L-Arginine + 2-Oxoglutarate + Reduced acceptor (R12706)

Pathways
* Arginine and proline metabolism (map00330)
* Metabolic pathways (map01100)
* ABC transporters (map02010)

Cross-references
* CAS: 22350-70-5
* PubChem: 4824
* KNApSAcK: C00001548
* PDB-CCD: 2W2[PDBj]
* NIKKAJI: J15.868B
